Representative plasmids used in this study
Metabolic engineering of Saccharomyces cerevisiae for the production of n-butanol. Eric J Steen, et al. Microb Cell Fact. 2008;7:36-36. PMC2621116, Figure 2

Representative plasmids used in this study. Plasmids were constructed by the SLIC method, previously described. They contain the 2μ origin of replication, LEU2D or HIS3 genes for selection, the GAL1 or GAL10 promoters, and the CYC1, ADH1, or PGK1 transcription terminators. The first three genes of the n-butanol pathway were placed on the pESC-LEU2D plasmid and the last two or four (in the case of the etfAB, bcd bearing strain) genes were placed on the pESC-HIS3 plasmid.

Candidate Homo sapiens genes, from OCR of the figure and alias matching: HBD, ETFA
